Organism: Homo sapiens

Complexes listed under this subunit:
- [this subunit] x2 [PDB; PDB:3kv6, PDB:3kv5]

Subunit: KDM7A